lead nitrate
Caenorhabditis elegans, Comparative Toxicogenomics Database, MeSH C017461

Lead nitrate results in decreased expression of mRNA:
- ceh-14 (PMID 31862286)

Effects on cell and tissue processes:
- lead nitrate affects dopamine metabolic process, in Body Regions (PMID 31862286)
- [lead nitrate affects dopamine metabolic process] which results in decreased abundance of Dopamine, in Body Regions (PMID 31862286)
- lead nitrate affects gamma-aminobutyric acid metabolic process, in Body Regions (PMID 31862286)
- [lead nitrate affects gamma-aminobutyric acid metabolic process] which results in decreased abundance of gamma-Aminobutyric Acid, in Body Regions (PMID 31862286)
- [lead nitrate results in increased abundance of Lead] which results in decreased locomotion involved in locomotory behavior, in Body Regions (PMID 35724878)
- Acetylcysteine inhibits the reaction [lead nitrate results in decreased neuron projection development], in Sensory Receptor Cells (PMID 22894110)
- Ascorbic Acid inhibits the reaction [lead nitrate results in decreased neuron projection development], in Sensory Receptor Cells (PMID 22894110)
- Dimethyl Sulfoxide inhibits the reaction [lead nitrate results in decreased neuron projection development], in Sensory Receptor Cells (PMID 22894110)
- lead nitrate results in decreased neuron projection development, in Sensory Receptor Cells (PMID 22894110)
- lead nitrate affects neurotransmitter biosynthetic process, in Body Regions (PMID 31862286)
- [lead nitrate affects neurotransmitter biosynthetic process] which results in decreased abundance of Dopamine, in Body Regions (PMID 31862286)
- [lead nitrate affects neurotransmitter biosynthetic process] which results in decreased abundance of gamma-Aminobutyric Acid, in Body Regions (PMID 31862286)
- [lead nitrate affects neurotransmitter biosynthetic process] which results in decreased abundance of Tyramine, in Body Regions (PMID 31862286)
- [lead nitrate affects neurotransmitter biosynthetic process] which results in decreased abundance of Tyrosine, in Body Regions (PMID 31862286)
- Acetylcysteine inhibits the reaction [lead nitrate results in decreased positive regulation of oxygen metabolic process], in Tissues (PMID 22894110)
- Ascorbic Acid inhibits the reaction [lead nitrate results in decreased positive regulation of oxygen metabolic process], in Tissues (PMID 22894110)
- lead nitrate results in decreased positive regulation of oxygen metabolic process, in Tissues (PMID 22894110)
- Acetylcysteine inhibits the reaction [lead nitrate results in increased positive regulation of reactive oxygen species biosynthetic process], in Tissues (PMID 22894110)
- Ascorbic Acid inhibits the reaction [lead nitrate results in increased positive regulation of reactive oxygen species biosynthetic process], in Tissues (PMID 22894110)
- Dimethyl Sulfoxide inhibits the reaction [lead nitrate results in increased positive regulation of reactive oxygen species biosynthetic process], in Tissues (PMID 22894110)
- lead nitrate results in increased positive regulation of reactive oxygen species biosynthetic process, in Tissues (PMID 22894110)
- Acetylcysteine inhibits the reaction [lead nitrate results in increased protein oxidation], in Tissues (PMID 22894110)
- Ascorbic Acid inhibits the reaction [lead nitrate results in increased protein oxidation], in Tissues (PMID 22894110)
- Dimethyl Sulfoxide inhibits the reaction [lead nitrate results in increased protein oxidation], in Tissues (PMID 22894110)
- lead nitrate results in increased protein oxidation, in Tissues (PMID 22894110)
- lead nitrate results in increased reactive oxygen species biosynthetic process, in Body Regions, Intracellular Space (PMID 31862286)
- [lead nitrate results in increased reactive oxygen species biosynthetic process] which results in increased abundance of Reactive Oxygen Species, in Body Regions, Intracellular Space (PMID 31862286)
- Acetylcysteine inhibits the reaction [lead nitrate results in increased response to stress], in Tissues (PMID 22894110)
- Ascorbic Acid inhibits the reaction [lead nitrate results in increased response to stress], in Tissues (PMID 22894110)
- Dimethyl Sulfoxide inhibits the reaction [lead nitrate results in increased response to stress], in Tissues (PMID 22894110)
- lead nitrate results in increased response to stress, in Tissues (PMID 22894110)
- Acetylcysteine inhibits the reaction [lead nitrate results in decreased thermotaxis] (PMID 22894110)
- Ascorbic Acid inhibits the reaction [lead nitrate results in decreased thermotaxis] (PMID 22894110)
- Dimethyl Sulfoxide inhibits the reaction [lead nitrate results in decreased thermotaxis] (PMID 22894110)
- lead nitrate results in decreased thermotaxis (PMID 22894110)
- lead nitrate affects tyrosine metabolic process, in Body Regions (PMID 31862286)
- [lead nitrate affects tyrosine metabolic process] which results in decreased abundance of Tyrosine, in Body Regions (PMID 31862286)
